Reaction: 2 NADH (MNXM10) + 2 an oxidized ferredoxin [iron-sulfur] cluster (MNXM178) + pyruvate (MNXM23) = 2 a reduced ferredoxin [iron-sulfur] cluster (MNXM169) + lactate (MNXM733758) + 2 NAD(+) (MNXM8)
Mass and charge balanced.

The same reaction in each source database:
- KEGG: Lactate + 2 NAD+ + 2 Reduced ferredoxin <=> Pyruvate + 2 NADH + 2 Oxidized ferredoxin

Names: lactate:NAD+,ferredoxin oxidoreductase; lactate dehydrogenase (NAD(+),ferredoxin)
EC numbers: 1.1.1.436 (lactate dehydrogenase (NAD(+),ferredoxin))
Source identifiers: KEGG R11676
MetaNetX MNXR191648
